Candidate Homo sapiens genes, from OCR of the figure and alias matching: TLR2, RAC1, IL18, TOLLIP, TIRAP, FADD, LBP, CD14, TAB2, IRAK4, TLR4, FRK, TRAF6, CD40, NPB, TLR7, CPO, TLR9, IFNE, TNF, MIP, 100187907, CTSK

Caption: (A) KEGG analysis shows the list of DEGs involved in Toll-like receptor signaling pathway. The orange, green, and white colors indicate significantly increased, significantly decreased, and unchanged gene expression between normal vs UVA-treated S HDFs, respectively. (B) NS and S HDFs were irradiated with UVA (1 J/cm2) and cultured for the indicated time periods (0, 4, 24, 48, and 72 h). IL-6 and IL-8 production levels in the culture media were measured by ELISA. The results are expressed as mean ± SEM of three different experiments. *p < 0.05, **p < 0.01, ***p < 0.001 vs. NS HDFs at each timepoints.
Paper: TLR4-mediated activation of the ERK pathway following UVA irradiation contributes to increased cytokine and MMP expression in senescent human dermal fibroblasts. Seong-Wook Seo, et al. PLoS One. 2018;13(8):e0202323. PMC6097681, F4
Pathway figure: TLR4-mediated activation of the ERK pathway following UVA irradiation contributes to increased cytokine and MMP expression in senescent human dermal fibroblasts
